Organism: Escherichia coli O1:K1 / APEC

Regulator: HTH-type transcriptional repressor PurR, gene purR (Ecok1_15450), UniProt A1ABJ9
  Function: Is the main repressor of the genes involved in the de novo synthesis of purine nucleotides, regulating purB, purC, purEK, purF, purHD, purL, purMN and guaBA expression. PurR is allosterically activated to bind its cognate DNA by binding the purine corepressors, hypoxanthine or guanine, thereby effecting transcription repression.

Pathway: purine nucleotide biosynthesis (purine metabolism) in Escherichia coli O1:K1 / APEC.
